Automatic matches of the figure's words to Homo sapiens gene names (unchecked): CTNNB1, ROR2, RYK, RHO

Caption: Wnt signaling pathways. Schematic representations of the β-catenin dependent and independent Wnt signaling cascades. In the β-catenin dependent cascade, Wnt-Fzd-LRP interaction culminates in the nuclear translocation of β-catenin to bind lymphoid enhancing factor (LEF)/T-cell factor (TCF) transcription factors and drive gene expression. In the β-catenin independent pathway, there are several arms of signaling. For instance, Wnt–Fzd interaction leads to either Rho/Rock or Rac/JNK signaling, culminating in changes in the actin cytoskeleton or gene expression, respectively. Alternatively, WNT-Fzd-Ror2/Ryk interaction lead to changes in intracellular Ca++ levels, which affect protein kinase C (PKC), calmodullin-dependent protein kinase (CaMK) signaling cascades, or NFAT/AP1 driven gene expression changes. Dkk, Dickkopf; Fzd, Frizzled; LRP, lipoprotein related protein; Ryk; receptor-like tyrosine kinase; SFRP, secreted frizzed-related proteins.
Paper: Wnt Signaling in Hematological Malignancies. Stephanie Grainger, et al. Prog Mol Biol Transl Sci. ;153:321-341. PMC5972548, F2
Pathway figure: Wnt signaling pathways
